# Berylliosis
Organism: Homo sapiens
Source: DisGeNet, disease

Members (10):
- ACE, BTNL2, CD28, GCLM, HLA-DPB1, HLA-DRB1, IL2RA, IL6, TGFB1, TNF